# C1a-C1x:*-S2x:C1y-C1y; C1b-C1y:*-S2x:C1b+C1y-C1b+C1y
KEGG reaction class RC00441 (atom-type changes at the reaction centre, the different atoms and the matched atoms)

Substrate-product pairs
  Biotin / Dethiobiotin

Reactions
  Dethiobiotin + Sulfur donor + 2 S-Adenosyl-L-methionine + 2 e- + 2 H+ <=> Biotin + 2 L-Methionine + 2 5'-Deoxyadenosine (R01078)

Pathways
  Biotin metabolism (rn00780)
  Metabolic pathways (rn01100)
  Biosynthesis of cofactors (rn01240)

Orthologs
  biotin synthase [EC:2.8.1.6] (K01012)
